Organism: Homo sapiens
Type: enzyme
EC: 2.7.11.19
General function: Involved in phosphorylase kinase activity
Specific function: Phosphorylase b kinase catalyzes the phosphorylation of serine in certain substrates, including troponin I. This isozyme may regulate glycogeneolysis in the testis
Domains: Pkinase (PF00069)

Associated metabolites
Adenosine triphosphate; ADP

Gene Ontology
Component: macromolecular complex; protein complex; phosphorylase kinase complex
Function: binding; catalytic activity; transferase activity; transferase activity, transferring phosphorus-containing groups; kinase activity; nucleoside binding; purine nucleoside binding; adenyl nucleotide binding; adenyl ribonucleotide binding; atp binding; protein binding; calmodulin binding; protein kinase activity; protein serine/threonine kinase activity; calmodulin-dependent protein kinase activity; phosphorylase kinase activity
Process: metabolic process; cellular metabolic process; small molecule metabolic process; alcohol metabolic process; monosaccharide metabolic process; hexose metabolic process; glucose metabolic process; phosphorus metabolic process; phosphate metabolic process; phosphorylation; glycogen metabolic process; glycogen biosynthetic process; protein amino acid phosphorylation

References
PMID 15489334, PMID 17344846, PMID 2915644, PMID 9384616, PMID 2948189, PMID 8896567, PMID 12930917

Protein: Phosphorylase b kinase gamma catalytic chain, testis/liver isoform (gene PHKG2, UniProt P15735, HMDBP01397, locus 16p11.2); also called PHK-gamma-T, PSK-C3, Phosphorylase kinase subunit gamma-2